A biosynthetic gene cluster
Organism: Burkholderia cepacia (NCBI taxon 292)
Biosynthetic class: NRPS, Type I
Locus: KY523076.1
Annotation: completeness unknown, quality questionable.

Genes, in cluster order
AUD11988.1 (338 aa, - strand): OrbL. predicted role: biosynthetic, additional
AUD11989.1 (279 aa, - strand): PvdF
AUD11990.1 (780 aa, - strand): OrbA. predicted role: transport
AUD11991.1 (390 aa, - strand): PvdA. predicted role: biosynthetic; domains Orn_monoox
AUD11992.1 (350 aa, - strand): OrbK. predicted role: biosynthetic, additional
AUD11993.1 (1683 aa, - strand): OrbJ. predicted role: biosynthetic; domain order Condensation_LCL - AMP-binding - PCP - Condensation_LCL - PP-binding
AUD11994.1 (3149 aa, - strand): OrbI. predicted role: biosynthetic; domain order AMP-binding - PCP - Condensation_LCL - AMP-binding - PCP - Epimerization - TIGR01720 - Condensation_DCL - AMP-binding - PCP
AUD11995.1 (633 aa, + strand): OrbE. predicted role: transport
AUD11996.1 (345 aa, - strand): OrbB. predicted role: transport
AUD11997.1 (266 aa, - strand): OrbF
AUD11998.1 (696 aa, - strand): OrbD. predicted role: transport
AUD11999.1 (282 aa, - strand): OrbC. predicted role: transport
AUD12000.1 (335 aa, - strand): OrbG. predicted role: biosynthetic; domain order TauD
AUD12001.1 (118 aa, - strand): OrbH. predicted role: biosynthetic, additional
AUD12002.1 (221 aa, - strand): OrbS. predicted role: regulatory

References: PMID 28859310, doi:10.1128/aem.00051-17

This cluster makes ornibactin (MIBiG BGC0001721).

Compounds
ornibactin: bioactivity: siderophore